photosystem I
Rhea reaction RHEA:30407 (part 1 of 2)

Enzyme classification: EC 1.97.1.12, photosystem I
Equation: reduced [plastocyanin] + hnu + oxidized [2Fe-2S]-[ferredoxin] = oxidized [plastocyanin] + reduced [2Fe-2S]-[ferredoxin]
Left side:
- reduced [plastocyanin]: GENERIC:10039; reactive part Cu(+) (CHEBI:49552)
- hnu [photon]: CHEBI:30212
- oxidized [2Fe-2S]-[ferredoxin]: GENERIC:10000; reactive part [2Fe-2S](2+) (CHEBI:33737)
Right side:
- oxidized [plastocyanin]: GENERIC:10040; reactive part Cu(2+) (CHEBI:29036)
- reduced [2Fe-2S]-[ferredoxin]: GENERIC:10001; reactive part [2Fe-2S](1+) (CHEBI:33738)
Reaction SMILES (left to right): [Cu+].S1[Fe+]S[Fe+]1>>[Cu+2].S1[Fe]S[Fe+]1
Status: approved, chemically balanced.
Cross-references: MetaCyc RXN-15479; KEGG R09542

Enzymes curated in Swiss-Prot (457 proteins, 184 organisms):
- Thermosynechococcus vestitus (strain NIES-2133 / IAM M-273 / BP-1): psaA, Photosystem I P700 chlorophyll a apoprotein A1 (P0A405; experimental; PMID:10066799, PMID:10066800, PMID:11418848, PMID:8901876); psaB, Photosystem I P700 chlorophyll a apoprotein A2 (P0A407; experimental; PMID:10066799, PMID:10066800, PMID:11418848, PMID:8901876); psaC, Photosystem I iron-sulfur center (P0A415)
- Acaryochloris marina (strain MBIC 11017): psaA, Photosystem I P700 chlorophyll a apoprotein A1 (B0C474; by sequence model); psaC, Photosystem I iron-sulfur center (B0CB42; by sequence model)
- Acorus calamus (Sweet flag): psaC, Photosystem I iron-sulfur center (Q3V4Y3; by sequence model); psaA, Photosystem I P700 chlorophyll a apoprotein A1 (Q3V534; by sequence model); psaB, Photosystem I P700 chlorophyll a apoprotein A2 (Q3V535; by sequence model)
- Adiantum capillus-veneris (Maidenhair fern): psaC, Photosystem I iron-sulfur center (Q85FH4; by sequence model); psaB, Photosystem I P700 chlorophyll a apoprotein A2 (Q85FM0; by sequence model); psaA, Photosystem I P700 chlorophyll a apoprotein A1 (Q9MUJ3; by sequence model)
- Aegilops tauschii (Tausch's goatgrass) (Aegilops squarrosa): psaC, Photosystem I iron-sulfur center (A1YV25; by sequence model)
- Aethionema cordifolium (Lebanon stonecress): psaB, Photosystem I P700 chlorophyll a apoprotein A2 (A4QJB4; by sequence model); psaA, Photosystem I P700 chlorophyll a apoprotein A1 (A4QJB5; by sequence model); psaC, Photosystem I iron-sulfur center (A4QJG7; by sequence model)
- Aethionema grandiflorum (Persian stone-cress): psaB, Photosystem I P700 chlorophyll a apoprotein A2 (A4QJJ8; by sequence model); psaA, Photosystem I P700 chlorophyll a apoprotein A1 (A4QJJ9; by sequence model); psaC, Photosystem I iron-sulfur center (A4QJQ1; by sequence model)
- Agrostis stolonifera (Creeping bentgrass): psaB, Photosystem I P700 chlorophyll a apoprotein A2 (A1EA07; by sequence model); psaA, Photosystem I P700 chlorophyll a apoprotein A1 (A1EA08; by sequence model); psaC, Photosystem I iron-sulfur center (A1EA60; by sequence model)
- Amborella trichopoda: psaC, Photosystem I iron-sulfur center (Q70XW3; by sequence model); psaA, Photosystem I P700 chlorophyll a apoprotein A1 (Q70Y03; by sequence model); psaB, Photosystem I P700 chlorophyll a apoprotein A2 (Q70Y04; by sequence model)
- Amphidinium carterae (Dinoflagellate): psaA, Photosystem I P700 chlorophyll a apoprotein A1 (P58309; by sequence model); psaB, Photosystem I P700 chlorophyll a apoprotein A2 (P58383)
- Amphidinium operculatum (Dinoflagellate): psaA, Photosystem I P700 chlorophyll a apoprotein A1 (Q9MTQ4)
- Anabaena sp. (strain L31): psaC, Photosystem I iron-sulfur center (P83158)
- Angiopteris evecta (Mule's foot fern) (Polypodium evectum): psaB, Photosystem I P700 chlorophyll a apoprotein A2 (A2T332; by sequence model); psaC, Photosystem I iron-sulfur center (A2T384; by sequence model); psaA, Photosystem I P700 chlorophyll a apoprotein A1 (Q9MUJ5; by sequence model)
- Anthoceros angustus (Hornwort) (Anthoceros formosae): psaC, Photosystem I iron-sulfur center (Q85AC1); psaB, Photosystem I P700 chlorophyll a apoprotein A2 (Q85AV8; by sequence model); psaA, Photosystem I P700 chlorophyll a apoprotein A1 (Q85B27; by sequence model)
- Antirrhinum majus (Garden snapdragon): psaB, Photosystem I P700 chlorophyll a apoprotein A2 (Q33332; by sequence model)
- Antithamnion sp. (Red alga): psaC, Photosystem I iron-sulfur center (Q06439; by sequence model)
- Arabidopsis thaliana (Mouse-ear cress): psaA, Photosystem I P700 chlorophyll a apoprotein A1 (P56766; by sequence model); psaB, Photosystem I P700 chlorophyll a apoprotein A2 (P56767; by sequence model); psaC, Photosystem I iron-sulfur center (P62090; by sequence model)
- Arabis hirsuta (Hairy rock-cress) (Turritis hirsuta): psaB, Photosystem I P700 chlorophyll a apoprotein A2 (A4QK17; by sequence model); psaA, Photosystem I P700 chlorophyll a apoprotein A1 (A4QK18; by sequence model); psaC, Photosystem I iron-sulfur center (A4QK71; by sequence model)
- Araucaria araucana (Monkey-puzzle tree) (Pinus araucana): psaA, Photosystem I P700 chlorophyll a apoprotein A1 (Q9MUJ7; by sequence model)
- Asplenium nidus (Bird's nest fern): psaA, Photosystem I P700 chlorophyll a apoprotein A1 (Q9MUJ4; by sequence model)
- Atropa belladonna (Belladonna) (Deadly nightshade): psaC, Photosystem I iron-sulfur center (P62091; by sequence model); psaA, Photosystem I P700 chlorophyll a apoprotein A1 (Q8S8X4; by sequence model); psaB, Photosystem I P700 chlorophyll a apoprotein A2 (Q8S8X5; by sequence model)
- Barbarea verna (Land cress) (Erysimum vernum): psaB, Photosystem I P700 chlorophyll a apoprotein A2 (A4QKA4; by sequence model); psaA, Photosystem I P700 chlorophyll a apoprotein A1 (A4QKA5; by sequence model); psaC, Photosystem I iron-sulfur center (A4QKF8; by sequence model)
- Bigelowiella natans (Pedinomonas minutissima) (Chlorarachnion sp. (strain CCMP621)): psaB, Photosystem I P700 chlorophyll a apoprotein A2 (Q06J40; by sequence model); psaA-A, Photosystem I P700 chlorophyll a apoprotein A1 (Q06J42; by sequence model); psaC, Photosystem I iron-sulfur center (Q06J47; by sequence model)
- Buxus microphylla (Littleleaf boxwood) (Japanese boxwood): psaB, Photosystem I P700 chlorophyll a apoprotein A2 (A6MM35; by sequence model); psaC, Photosystem I iron-sulfur center (A6MM88; by sequence model)
- Calycanthus floridus var. glaucus (Eastern sweetshrub) (Calycanthus fertilis var. ferax): psaC, Photosystem I iron-sulfur center (Q7HKX2; by sequence model); psaA, Photosystem I P700 chlorophyll a apoprotein A1 (Q7YJX2; by sequence model); psaB, Photosystem I P700 chlorophyll a apoprotein A2 (Q7YJX3; by sequence model)
- Capsella bursa-pastoris (Shepherd's purse) (Thlaspi bursa-pastoris): psaB, Photosystem I P700 chlorophyll a apoprotein A2 (A4QKJ1; by sequence model); psaA, Photosystem I P700 chlorophyll a apoprotein A1 (A4QKJ2; by sequence model); psaC, Photosystem I iron-sulfur center (A4QKP6; by sequence model)
- Ceratophyllum demersum (Rigid hornwort) (Coontail): psaC, Photosystem I iron-sulfur center (A8SEF5; by sequence model)
- Chaetosphaeridium globosum (Charophycean green alga) (Herposteiron globosum): psaC, Photosystem I iron-sulfur center (Q8M9U0; by sequence model); psaB, Photosystem I P700 chlorophyll a apoprotein A2 (Q8M9V9; by sequence model); psaA, Photosystem I P700 chlorophyll a apoprotein A1 (Q8M9W0; by sequence model)
- Chara vulgaris (Common stonewort): psaC, Photosystem I iron-sulfur center (Q1ACE8; by sequence model); psaB, Photosystem I P700 chlorophyll a apoprotein A2 (Q1ACL3; by sequence model); psaA, Photosystem I P700 chlorophyll a apoprotein A1 (Q1ACL4; by sequence model)
- Chlamydomonas moewusii (Chlamydomonas eugametos): psaB, Photosystem I P700 chlorophyll a apoprotein A2 (P36492; by sequence model)
- Chlamydomonas reinhardtii (Chlamydomonas smithii): psaB, Photosystem I P700 chlorophyll a apoprotein A2 (P09144); psaA, Photosystem I P700 chlorophyll a apoprotein A1 (P12154); psaC, Photosystem I iron-sulfur center (Q00914; by sequence model)
- Chloranthus spicatus (Chulantree) (Nigrina spicata): psaB, Photosystem I P700 chlorophyll a apoprotein A2 (A6MMC1; by sequence model); psaC, Photosystem I iron-sulfur center (A6MMH6; by sequence model)
- Chlorella vulgaris (Green alga): psaC, Photosystem I iron-sulfur center (P56301; by sequence model); psaA, Photosystem I P700 chlorophyll a apoprotein A1 (P56341; by sequence model); psaB, Photosystem I P700 chlorophyll a apoprotein A2 (P56342; by sequence model)
- Chlorokybus atmophyticus (Soil alga): psaC, Photosystem I iron-sulfur center (Q19V62; by sequence model); psaB, Photosystem I P700 chlorophyll a apoprotein A2 (Q19V90; by sequence model); psaA, Photosystem I P700 chlorophyll a apoprotein A1 (Q19V91; by sequence model)
- Citrus sinensis (Sweet orange) (Citrus aurantium var. sinensis): psaC, Photosystem I iron-sulfur center (Q09MC5; by sequence model); psaA, Photosystem I P700 chlorophyll a apoprotein A1 (Q09MH8; by sequence model); psaB, Photosystem I P700 chlorophyll a apoprotein A2 (Q09MH9; by sequence model)
- Coffea arabica (Arabian coffee): psaB, Photosystem I P700 chlorophyll a apoprotein A2 (A0A334; by sequence model); psaA, Photosystem I P700 chlorophyll a apoprotein A1 (A0A335; by sequence model); psaC, Photosystem I iron-sulfur center (A0A386; by sequence model)
- Crocosphaera subtropica (strain ATCC 51142 / BH68) (Cyanothece sp. (strain ATCC 51142)): psaC, Photosystem I iron-sulfur center (B1WYT0; by sequence model)
- Crucihimalaya wallichii (Rock-cress) (Arabidopsis campestris): psaB, Photosystem I P700 chlorophyll a apoprotein A2 (A4QKT0; by sequence model); psaA, Photosystem I P700 chlorophyll a apoprotein A1 (A4QKT1; by sequence model); psaC, Photosystem I iron-sulfur center (A4QKY5; by sequence model)
- Cucumis sativus (Cucumber): psaC, Photosystem I iron-sulfur center (P42046); psaA, Photosystem I P700 chlorophyll a apoprotein A1 (Q2QD89; by sequence model); psaB, Photosystem I P700 chlorophyll a apoprotein A2 (Q4VZN4; by sequence model)
- Cuscuta exaltata (Tall dodder): psaC, Photosystem I iron-sulfur center (A8W3G7; by sequence model)
- Cuscuta gronovii (Common dodder) (Epithymum gronovii): psaC, Photosystem I iron-sulfur center (A7M942; by sequence model)
- Cuscuta obtusiflora (Peruvian dodder): psaC, Photosystem I iron-sulfur center (A8W3M8; by sequence model)
- Cuscuta reflexa (Southern Asian dodder): psaC, Photosystem I iron-sulfur center (A7M9B0; by sequence model)
- Cuscuta sandwichiana (Hawaiian dodder) (Grammica sandwichiana): psaB, Photosystem I P700 chlorophyll a apoprotein A2 (Q49CB2; by sequence model)
- Cyanidioschyzon merolae (strain NIES-3377 / 10D) (Unicellular red alga): psaB, Photosystem I P700 chlorophyll a apoprotein A2 (Q85FY6; by sequence model); psaA, Photosystem I P700 chlorophyll a apoprotein A1 (Q85FY7; by sequence model); psaC, Photosystem I iron-sulfur center (Q85G47; by sequence model)
- Cyanidium caldarium (Red alga): psaC, Photosystem I iron-sulfur center (O19905; by sequence model); psaA, Photosystem I P700 chlorophyll a apoprotein A1 (Q9TLQ5; by sequence model); psaB, Photosystem I P700 chlorophyll a apoprotein A2 (Q9TLQ6; by sequence model)
- Cyanophora paradoxa: psaC, Photosystem I iron-sulfur center (P31173; by sequence model); psaA, Photosystem I P700 chlorophyll a apoprotein A1 (P48112; by sequence model); psaB, Photosystem I P700 chlorophyll a apoprotein A2 (P48113; by sequence model)
- Cyanothece sp. (strain PCC 7425 / ATCC 29141): psaA, Photosystem I P700 chlorophyll a apoprotein A1 (B8HLB2; by sequence model); psaC, Photosystem I iron-sulfur center (B8HRC2; by sequence model)
- Cycas revoluta (Sago palm): psaA, Photosystem I P700 chlorophyll a apoprotein A1 (Q9MUK0; by sequence model)
- Cycas taitungensis (Prince sago) (Cycas taiwaniana): psaB, Photosystem I P700 chlorophyll a apoprotein A2 (A6H5H1; by sequence model); psaC, Photosystem I iron-sulfur center (A6H5P3; by sequence model)
- Daucus carota (Wild carrot): psaC, Photosystem I iron-sulfur center (Q0G9R1; by sequence model); psaA, Photosystem I P700 chlorophyll a apoprotein A1 (Q0G9W2; by sequence model); psaB, Photosystem I P700 chlorophyll a apoprotein A2 (Q0G9W3; by sequence model)
- Dioscorea elephantipes (Elephant's foot yam) (Testudinaria elephantipes): psaB, Photosystem I P700 chlorophyll a apoprotein A2 (A6MMK6; by sequence model); psaC, Photosystem I iron-sulfur center (A6MMR2; by sequence model)
- Draba nemorosa (Woodland whitlowgrass): psaB, Photosystem I P700 chlorophyll a apoprotein A2 (A4QL18; by sequence model); psaA, Photosystem I P700 chlorophyll a apoprotein A1 (A4QL19; by sequence model); psaC, Photosystem I iron-sulfur center (A4QL72; by sequence model)
- Drimys granadensis: psaC, Photosystem I iron-sulfur center (Q06GU5; by sequence model); psaA, Photosystem I P700 chlorophyll a apoprotein A1 (Q06GZ7; by sequence model); psaB, Photosystem I P700 chlorophyll a apoprotein A2 (Q06GZ8; by sequence model)
- Drimys winteri (Winter's bark) (Drimys chilensis): psaA, Photosystem I P700 chlorophyll a apoprotein A1 (Q9MUJ9; by sequence model)
- Emiliania huxleyi (Coccolithophore) (Pontosphaera huxleyi): psaC, Photosystem I iron-sulfur center (Q4G3C1; by sequence model); psaB, Photosystem I P700 chlorophyll a apoprotein A2 (Q4G3F5; by sequence model); psaA, Photosystem I P700 chlorophyll a apoprotein A1 (Q4G3F6; by sequence model)
- Encephalartos lebomboensis (Lebombo cycad): psaA, Photosystem I P700 chlorophyll a apoprotein A1 (Q9MUK4; by sequence model)
- Ephedra tweediana (Vining horsetail): psaA, Photosystem I P700 chlorophyll a apoprotein A1 (Q9MUJ8; by sequence model)
- Equisetum palustre (Marsh horsetail): psaA, Photosystem I P700 chlorophyll a apoprotein A1 (Q9MUJ6; by sequence model)
- Eucalyptus globulus subsp. globulus (Tasmanian blue gum): psaC, Photosystem I iron-sulfur center (Q49KU7; by sequence model); psaA, Photosystem I P700 chlorophyll a apoprotein A1 (Q49KZ8; by sequence model); psaB, Photosystem I P700 chlorophyll a apoprotein A2 (Q49KZ9; by sequence model)
- Euglena gracilis: psaA, Photosystem I P700 chlorophyll a apoprotein A1 (P19430; by sequence model); psaB, Photosystem I P700 chlorophyll a apoprotein A2 (P19431; by sequence model); psaC, Photosystem I iron-sulfur center (P31556; by sequence model)
- Ginkgo biloba (Ginkgo) (Maidenhair tree): psaA, Photosystem I P700 chlorophyll a apoprotein A1 (Q9MUC0; by sequence model)
- Gloeobacter violaceus (strain ATCC 29082 / PCC 7421): psaB, Photosystem I P700 chlorophyll a apoprotein A2 (Q7NFT5); psaA, Photosystem I P700 chlorophyll a apoprotein A1 (Q7NFT6); psaC, Photosystem I iron-sulfur center (Q7NG86; by sequence model)
- Gloeothece citriformis (strain PCC 7424) (Cyanothece sp. (strain PCC 7424)): psaA, Photosystem I P700 chlorophyll a apoprotein A1 (B7KC47; by sequence model); psaC, Photosystem I iron-sulfur center (B7KFK8; by sequence model)
- Glycine max (Soybean) (Glycine hispida): psaC, Photosystem I iron-sulfur center (Q2PMN3; by sequence model); psaB, Photosystem I P700 chlorophyll a apoprotein A2 (Q2PMU2; by sequence model); psaA, Photosystem I P700 chlorophyll a apoprotein A1 (Q2PMU3; by sequence model)
- Gnetum gnemon (Spanish joint-fir) (Gnetum acutatum): psaC, Photosystem I iron-sulfur center (Q9MRI1; by sequence model)
- Gnetum parvifolium (Small-leaved jointfir) (Gnetum scandens var. parvifolium): psaB, Photosystem I P700 chlorophyll a apoprotein A2 (A6BM24; by sequence model); psaC, Photosystem I iron-sulfur center (A6BM25; by sequence model)
- Gossypium barbadense (Sea Island cotton) (Hibiscus barbadensis): psaB, Photosystem I P700 chlorophyll a apoprotein A2 (A0ZZ34; by sequence model); psaA, Photosystem I P700 chlorophyll a apoprotein A1 (A0ZZ35; by sequence model); psaC, Photosystem I iron-sulfur center (A0ZZ86; by sequence model)
- Gossypium hirsutum (Upland cotton) (Gossypium mexicanum): psaB, Photosystem I P700 chlorophyll a apoprotein A2 (Q2L903; by sequence model); psaA, Photosystem I P700 chlorophyll a apoprotein A1 (Q2L907; by sequence model); psaC, Photosystem I iron-sulfur center (Q2L956; by sequence model)
- Gracilaria tenuistipitata var. liui (Red alga): psaC, Photosystem I iron-sulfur center (Q6B8M0; by sequence model); psaA, Photosystem I P700 chlorophyll a apoprotein A1 (Q6B8U6; by sequence model); psaB, Photosystem I P700 chlorophyll a apoprotein A2 (Q6B8U7; by sequence model)
- Guillardia theta (Cryptophyte) (Cryptomonas phi): psaC, Photosystem I iron-sulfur center (O78443; by sequence model); psaB, Photosystem I P700 chlorophyll a apoprotein A2 (O78507; by sequence model); psaA, Photosystem I P700 chlorophyll a apoprotein A1 (O78508; by sequence model)
- Helianthus annuus (Common sunflower): psaC, Photosystem I iron-sulfur center (Q1KXQ4; by sequence model); psaA, Photosystem I P700 chlorophyll a apoprotein A1 (Q1KXV9; by sequence model); psaB, Photosystem I P700 chlorophyll a apoprotein A2 (Q1KXW0; by sequence model)
- Hordeum vulgare (Barley): psaB, Photosystem I P700 chlorophyll a apoprotein A2 (A1E9J0; by sequence model); psaA, Photosystem I P700 chlorophyll a apoprotein A1 (A1E9J1; by sequence model); psaC, Photosystem I iron-sulfur center (P69416)
- Huperzia lucidula (Shining clubmoss) (Lycopodium lucidulum): psaC, Photosystem I iron-sulfur center (Q5SCZ7; by sequence model); psaA, Photosystem I P700 chlorophyll a apoprotein A1 (Q5SD06; by sequence model); psaB, Photosystem I P700 chlorophyll a apoprotein A2 (Q5SD11; by sequence model)
- Illicium oligandrum (Star anise): psaB, Photosystem I P700 chlorophyll a apoprotein A2 (A6MMU3; by sequence model); psaC, Photosystem I iron-sulfur center (A6MMZ6; by sequence model)
- Ipomoea purpurea (Common morning glory) (Pharbitis purpurea): psaC, Photosystem I iron-sulfur center (A7Y3L3; by sequence model)
- Jasminum nudiflorum (Winter jasmine): psaC, Photosystem I iron-sulfur center (Q06R79; by sequence model); psaA, Photosystem I P700 chlorophyll a apoprotein A1 (Q06RD1; by sequence model); psaB, Photosystem I P700 chlorophyll a apoprotein A2 (Q06RD2; by sequence model)
- Kryptoperidinium triquetrum (Dinoflagellate) (Heterocapsa triquetra): psaB, Photosystem I P700 chlorophyll a apoprotein A2 (Q9XQV2); psaA, Photosystem I P700 chlorophyll a apoprotein A1 (Q9XQV3; by sequence model)
- Lactuca sativa (Garden lettuce): psaC, Photosystem I iron-sulfur center (Q332S6; by sequence model); psaA, Photosystem I P700 chlorophyll a apoprotein A1 (Q332X8; by sequence model); psaB, Photosystem I P700 chlorophyll a apoprotein A2 (Q332X9; by sequence model)
- Lepidium virginicum (Virginia pepperweed): psaB, Photosystem I P700 chlorophyll a apoprotein A2 (A4QLA5; by sequence model); psaA, Photosystem I P700 chlorophyll a apoprotein A1 (A4QLA6; by sequence model); psaC, Photosystem I iron-sulfur center (A4QLG0; by sequence model)
- Liriodendron tulipifera (Tuliptree) (Tulip poplar): psaC, Photosystem I iron-sulfur center (Q0G9G8; by sequence model); psaA, Photosystem I P700 chlorophyll a apoprotein A1 (Q0G9L9; by sequence model); psaB, Photosystem I P700 chlorophyll a apoprotein A2 (Q0G9M0; by sequence model)
- Lobularia maritima (Sweet alyssum) (Alyssum maritimum): psaB, Photosystem I P700 chlorophyll a apoprotein A2 (A4QLJ3; by sequence model); psaA, Photosystem I P700 chlorophyll a apoprotein A1 (A4QLJ4; by sequence model); psaC, Photosystem I iron-sulfur center (A4QLP8; by sequence model)
- Lolium perenne (Perennial ryegrass): psaC, Photosystem I iron-sulfur center (A8Y9D8; by sequence model)
- Lotus japonicus (Lotus corniculatus var. japonicus): psaA, Photosystem I P700 chlorophyll a apoprotein A1 (P58310; by sequence model); psaB, Photosystem I P700 chlorophyll a apoprotein A2 (P58385; by sequence model); psaC, Photosystem I iron-sulfur center (P62092; by sequence model)
- Marchantia polymorpha (Common liverwort) (Marchantia aquatica): psaC, Photosystem I iron-sulfur center (P06251; by sequence model); psaA, Photosystem I P700 chlorophyll a apoprotein A1 (P06406; by sequence model); psaB, Photosystem I P700 chlorophyll a apoprotein A2 (P06408; by sequence model)
- Marsilea botryocarpa (Water clover): psaA, Photosystem I P700 chlorophyll a apoprotein A1 (Q9MUK1)
- Mastigocladus laminosus (Fischerella sp.): psaC, Photosystem I iron-sulfur center (O07112; by sequence model); psaA, Photosystem I P700 chlorophyll a apoprotein A1 (O52474; by sequence model); psaB, Photosystem I P700 chlorophyll a apoprotein A2 (O52475; by sequence model)
- Mesostigma viride (Green alga): psaC, Photosystem I iron-sulfur center (Q9MUM9; by sequence model); psaB, Photosystem I P700 chlorophyll a apoprotein A2 (Q9MUR7; by sequence model); psaA, Photosystem I P700 chlorophyll a apoprotein A1 (Q9MUR8; by sequence model)
- Microchaete diplosiphon (Fremyella diplosiphon): psaC, Photosystem I iron-sulfur center (P0A412; by sequence model)
- Microcystis aeruginosa (strain NIES-843 / IAM M-2473): psaC, Photosystem I iron-sulfur center (B0JJ37; by sequence model)
- Morus indica (Mulberry): psaC, Photosystem I iron-sulfur center (Q09WW7; by sequence model); psaA, Photosystem I P700 chlorophyll a apoprotein A1 (Q09X17; by sequence model); psaB, Photosystem I P700 chlorophyll a apoprotein A2 (Q09X18; by sequence model)
- Nandina domestica (Heavenly bamboo): psaC, Photosystem I iron-sulfur center (Q09FQ9; by sequence model); psaA, Photosystem I P700 chlorophyll a apoprotein A1 (Q09FW1; by sequence model); psaB, Photosystem I P700 chlorophyll a apoprotein A2 (Q09FW2; by sequence model)
- Nasturtium officinale (Watercress) (Rorippa nasturtium-aquaticum): psaB, Photosystem I P700 chlorophyll a apoprotein A2 (A4QLT2; by sequence model); psaA, Photosystem I P700 chlorophyll a apoprotein A1 (A4QLT3; by sequence model); psaC, Photosystem I iron-sulfur center (A4QLY6; by sequence model)
- Nephroselmis olivacea (Green alga): psaC, Photosystem I iron-sulfur center (Q9TKV9; by sequence model); psaB, Photosystem I P700 chlorophyll a apoprotein A2 (Q9TKW1; by sequence model); psaA, Photosystem I P700 chlorophyll a apoprotein A1 (Q9TKW2; by sequence model)
- Nicotiana sylvestris (Wood tobacco) (South American tobacco): psaA, Photosystem I P700 chlorophyll a apoprotein A1 (Q3C1H8; by sequence model); psaB, Photosystem I P700 chlorophyll a apoprotein A2 (Q3C1H9; by sequence model); psaC, Photosystem I iron-sulfur center (Q3C1Q3; by sequence model)
- Nicotiana tabacum (Common tobacco): psaA, Photosystem I P700 chlorophyll a apoprotein A1 (P06405; by sequence model); psaB, Photosystem I P700 chlorophyll a apoprotein A2 (P06407; by sequence model); psaC, Photosystem I iron-sulfur center (P62094; by sequence model)
- Nicotiana tomentosiformis (Tobacco): psaC, Photosystem I iron-sulfur center (Q33BX1; by sequence model); psaA, Photosystem I P700 chlorophyll a apoprotein A1 (Q33C36; by sequence model); psaB, Photosystem I P700 chlorophyll a apoprotein A2 (Q33C37; by sequence model)
- Nostoc punctiforme (strain ATCC 29133 / PCC 73102): psaC, Photosystem I iron-sulfur center (B2J393; by sequence model); psaA, Photosystem I P700 chlorophyll a apoprotein A1 (B2J490; by sequence model)
